Organism: Escherichia coli K-12 MG1655
EC: 1.4.3.5
General function: Coenzyme transport and metabolism
Specific function: Catalyzes the oxidation of either pyridoxine 5'- phosphate (PNP) or pyridoxamine 5'-phosphate (PMP) into pyridoxal 5'-phosphate (PLP)

## Metabolites
Ammonia; Ammonium; Hydrogen peroxide; Oxygen; Pyridoxal; Pyridoxal 5'-phosphate; Pyridoxamine; Pyridoxamine 5'-phosphate; Pyridoxine; Pyridoxine 5'-phosphate; Water

## Gene Ontology
Function: binding; catalytic activity; FMN binding; nucleotide binding; oxidoreductase activity; oxidoreductase activity, acting on the CH-NH2 group of donors; oxidoreductase activity, acting on the CH-NH2 group of donors, oxygen as acceptor; pyridoxamine-phosphate oxidase activity
Process: metabolic process; oxidation reduction; pyridoxine biosynthetic process; pyridoxine metabolic process; small molecule metabolic process; vitamin B6 metabolic process; vitamin metabolic process; water-soluble vitamin metabolic process

## References
PMID 9097039, PMID 9278503, PMID 11786019, PMID 9693059, PMID 16738553, PMID 1356963, PMID 10903950, PMID 11453690, PMID 15858270, PMID 7860596

Protein: Pyridoxine/pyridoxamine 5'-phosphate oxidase (pdxH, b1638, UniProt P0AFI7); also called PNP/PMP oxidase, PNPOx, Pyridoxal 5'-phosphate synthase